Linking actin dynamics and gene transcription to drive cellular motile functions
Linking actin dynamics and gene transcription to drive cellular motile functions. Eric N. Olson, et al. Nat Rev Mol Cell Biol. ;11(5):353-365. PMC3073350, F1

a | Cytoskeletal actin microfilament dynamics are affected by the activation of six classes of plasma membrane receptor: receptor Tyr kinases (RTKs), G protein-coupled receptors (GPCRs; with α-subunits of Gα12/13, Gαq/11 or Gαi/0), integrins as structural mediators of focal adhesions, transforming growth factor-β receptors (TGFβRs), E-cadherins at adherens junctions and Frizzled, which mediates the non-canonical Wnt–planar cell polarity (PCP) pathway involving Dishevelled (DVL). These receptors modulate the activity of Rho GTPases through Rho guanine nucleotide exchange factors (GEFs). Effectors of Rho GTPases, including Rho-associated kinases (ROCKs), formins (such as Diaphanous-related formins (DRFs)), Wiskott–Aldrich syndrome protein (WASP), WASP-family verprolin homologues (WAVEs) and the actin-related protein 2/3 (ARP2/3) complex and other actin-binding proteins (ABPs), orchestrate actin polymerization by incorporating globular actin (G-actin) into the filamentous actin (F-actin) polymer. High levels of cytoplasmic G-actin retain serum response factor (SRF) cofactor proteins, myocardin-related transcription factors (MRTFs), in the cytoplasm. Incorporation of G-actin into the F-actin filament liberates MRTFs to enter the nucleus and interact with the transcription factor SRF. This triggers expression of a subset of SRF target genes, namely cytoskeletal genes. b | Activation of SRF class II target genes. Nuclear MRTF can be complexed by nuclear G-actin, which inhibits MRTF-mediated stimulation of SRF-dependent transcription and facilitates MRTF nuclear export. SRF class II target genes that are transcribed as a result of MRTF–SRF activation include actin itself and many genes that modulate actin dynamics, such as gelsolin and vinculin. These newly made proteins, with increasing time and concentration, might stimulate cytoplasmic actin polymerization, complex cytoplasmic MRTF or elevate levels of nuclear G-actin to downregulate MRTF-mediated transcription and stimulate nuclear export of MRTF. FAK, focal adhesion kinase; ILK, integrin-linked protein kinase; LIMK, LIM domain kinase.

Candidate Homo sapiens genes, from OCR of the figure and alias matching: CDH1, RHO, SRF
